# AT1G19000 regulon

Organism: Arabidopsis thaliana
Source: AGRIS AtRegNet

Targets (1):
- CYP98A3 (AT2G40890), cytochrome P450, family 98, subfamily A, polypeptide 3: direct, PMID 25533953

Regulator gene: Homeodomain-like superfamily protein
